10 reactions in ModelSEED biochemistry, ordered through shared intermediates.

1. unnamed reaction (rxn41870): L-Alanyl-AmbB <=> (nothing)
2. unnamed reaction (rxn42511): L-Alanyl-AmbB + L-glutamyl-AmbE <=> H+ + ACP
3. unnamed reaction (rxn45506): L-alanyl-L-glutamyl-L-alanyl-AmbE <=> L-alanyl-AMB-L-alanyl-AmbE
4. unnamed reaction (rxn41509): H2O + L-alanyl-AMB-L-alanyl-AmbE <=> H+ + ACP + L-alanyl-(2S,3E)-amino-4-methoxy-but-3-enoyl-L-alanine
5. unnamed reaction (rxn43525): 2 H2O + L-alanyl-(2S,3E)-amino-4-methoxy-but-3-enoyl-L-alanine <=> 2 L-Alanine + (2S,3E)-2-amino-4-methoxy-but-3-enoate
6. unnamed reaction (rxn45740): ATP + L-Alanine + H+ => PPi + (L-alanyl)adenylate
7. unnamed reaction (rxn45156): ACP + (L-alanyl)adenylate <=> AMP + H+
8. unnamed reaction (rxn46255): L-alanyl-AmbE + L-alanyl-L-glutamyl-AmbE <=> H+ + ACP
9. unnamed reaction (rxn48280): ATP + L-Glutamate + H+ => PPi + (L-glutamyl)adenylate
10. unnamed reaction (rxn44673): ACP + (L-glutamyl)adenylate <=> AMP + H+

These steps belong to the MetaCyc pathway (2S,3E)-2-amino-4-methoxy-but-3-enoate biosynthesis.
Classes: Secondary Metabolite Biosynthesis